L-isoleucine biosynthesis in Erwinia tasmaniensis (strain DSM 17950 / CFBP 7177 / CIP 109463 / NCPPB 4357 / Et1/99)

Class: Amino-acid biosynthesis

Sub-pathway: L-isoleucine from 2-oxobutanoate
Step 2 of 4: Ketol-acid reductoisomerase (NADP(+)), gene ilvC (ETA_01900), UniProt B2VG69, EC 1.1.1.86
  (2R)-2,3-dihydroxy-3-methylbutanoate + NADP(+) = (2S)-2-acetolactate + NADPH + H(+) [RHEA:22068]
  (2R,3R)-2,3-dihydroxy-3-methylpentanoate + NADP(+) = (S)-2-ethyl-2-hydroxy-3-oxobutanoate + NADPH + H(+) [RHEA:13493]
  Cofactors: Mg(2+)
  Function: Involved in the biosynthesis of branched-chain amino acids (BCAA). Catalyzes an alkyl-migration followed by a ketol-acid reduction of (S)-2-acetolactate (S2AL) to yield (R)-2,3-dihydroxy-isovalerate. In the isomerase reaction, S2AL is rearranged via a Mg-dependent methyl migration to produce 3-hydroxy-3-methyl-2-ketobutyrate (HMKB). In the reductase reaction, this 2-ketoacid undergoes a metal-dependent reduction by NADPH to yield (R)-2,3-dihydroxy-isovalerate.
  Evidence for the pathway: by sequence model
Step 3 of 4: Dihydroxy-acid dehydratase, gene ilvD (ETA_01870), UniProt B2VI72, EC 4.2.1.9
  (2R)-2,3-dihydroxy-3-methylbutanoate => 3-methyl-2-oxobutanoate + H2O [RHEA:24809]
  (2R,3R)-2,3-dihydroxy-3-methylpentanoate => (S)-3-methyl-2-oxopentanoate + H2O [RHEA:27694]
  Cofactors: [2Fe-2S] cluster, Mg(2+)
  Evidence for the pathway: by sequence model
